Relations of Homo sapiens beta-alanine in Recon X, through Pathway Commons
Pathway Commons derived these pairs by rule from the database's reactions. Any PMIDs belong to those reactions, and may not test the pair.

beta-alanine is produced from 3-aminopropanal [PMID 12586697]; 3-oxopropanoate [PMID 15304357]; L-aspartate(1-); L-glutamate(1-) [PMID 15304357]; N-carbamoyl-beta-alaninate [PMID 10542323, 12450676]; carnosine [PMID 4026801].
beta-alanine is used to produce 3-oxopropanoate [PMID 15304357]; L-glutamate(1-) [PMID 15304357]; adenosine 5'-monophosphate [PMID 448355, 487087]; carnosine [PMID 448355, 487087].
beta-alanine reacts with 2-oxoglutarate(2-) [PMID 15304357]; L-histidine [PMID 448355, 487087].